# Patidegib hydrochloride (USAN)
KEGG drug D10325
Also called: Saridegib hydrochloride

Properties:
* Formula: C29H48N2O3S. HCl
* Exact mass: 540.3152
* Mol weight: 541.23

Efficacy:
* Antineoplastic, Smoothened receptor antagonist

Targets:
* SMO

Pathways of the targets:
* Hedgehog signaling pathway (hsa04340)
* Pathways in cancer (hsa05200)

Class:
* Antineoplastic
* DG01566  Hedgehog signaling inhibitor

Classification:
* Drug groups > Antineoplastic > DG01566  Hedgehog signaling inhibitor > DG01274  Patidegib
* Target-based classification of drugs > G Protein-coupled receptors > Frizzled / Smoothened family > Smoothened > SMO

Comment:
* Chemical structure group: DG01274

Cross-references:
* CAS: 1169829-40-6
* PubChem: 163312355
